Relations of Homo sapiens ZNF48 in Comparative Toxicogenomics Database, through Pathway Commons
This database curates links between chemicals and genes. Its gene-to-gene pairs are inferred by rule, often only because both genes are linked to the same chemical, so the cited papers may not show a direct effect.

ZNF48 is affected by CGP 52608 [PMID 28238834]; benzo[a]pyrene [PMID 27901495, 30157460]; benzo[e]pyrene [PMID 30157460]; bisphenol A [PMID 30816183, 32528016, 36232920]; copper(II) sulfate [PMID 19549813]; gold molecular entity [PMID 34973136]; lead(0) [PMID 28903495]; methapyrilene [PMID 30157460]; paracetamol [PMID 22230336]; urethane [PMID 28818685]; valproic acid [PMID 28001369, 29154799].
ZNF48 is in a complex with RORA.